Phospholipid metabolism in Salmonella arizonae (strain ATCC BAA-731 / CDC346-86 / RSK2980)

Class: Lipid metabolism

Member: Glycerol-3-phosphate acyltransferase, gene plsY (SARI_04422), UniProt A9MPV6, EC 2.3.1.15, 2.3.1.n5
  sn-glycerol 3-phosphate + an acyl-CoA = a 1-acyl-sn-glycero-3-phosphate + CoA [RHEA:15325]
  a fatty acyl-[ACP] + sn-glycerol 3-phosphate = a 1-acyl-sn-glycero-3-phosphate + holo-[ACP] [RHEA:42300]
  Location: Cell inner membrane; Multi-pass membrane protein
  Evidence for the pathway: by sequence model
